E-selectin (gene SELE, UniProt P98107, BMDBP02026)

Organism: Bos taurus
Type: enzyme
General function: Involved in protein binding
Specific function: Cell-surface glycoprotein having a role in immunoadhesion. Mediates in the adhesion of blood neutrophils in cytokine-activated endothelium through interaction with SELPLG/PSGL1. May have a role in capillary morphogenesis.

Associated metabolites
Sucrose